(1S,2S)-3-phenoxycyclohexa-3,5-diene-1,2-diol (cpd34012) in ModelSEED biochemistry

formula C12H12O3, charge 0, mass 204.225; SMILES O[C@@H]1C(Oc2ccccc2)=CC=C[C@@H]1O; InChIKey NNRRBGDYLHIAGC-JQWIXIFHSA-N

MetaCyc CPD-18740

Formed in:
- NADPH + O2 + H+ + diphenyl ether => NADP + (1S,2S)-3-phenoxycyclohexa-3,5-diene-1,2-diol (rxn43856)
Consumed in:
- NAD + (1S,2S)-3-phenoxycyclohexa-3,5-diene-1,2-diol => NADH + H+ + diphenyl ether 2,3-diol (rxn43591, EC 1.3.1.56)